Regulon: CGSSp9BS68_10830 regulon
Species: Streptococcus pneumoniae SP9-BS68
Database: Abasy Atlas

Targets (4):
- CGSSp9BS68_10835, zinc ABC transporter, ATP-binding protein
- CGSSp9BS68_10845, zinc ABC transporter, zinc-binding lipoprotein
- CGSSp9BS68_10840, zinc ABC transporter, permease protein
- CGSSp9BS68_10830, adc operon repressor AdcR
